CATSPER4: pathway-derived functional interactions
Reactome functional interaction network. Organism: Homo sapiens.

CATSPER4 is functionally linked, without direction, to [same complex] CATSPERB, CATSPERD, CATSPERG.